Which OBHS remodels abnormal glycometabolism, referring the experiment results
OBHS Drives Abnormal Glycometabolis Reprogramming via GLUT1 in Breast Cancer. Kexin Wang, et al. Int J Mol Sci. 2023 Apr;24(8). PMC10138908, F7

Proposed mechanism of which OBHS remodels abnormal glycometabolism, referring the experiment results. The inhibited pathway or reaction is shown in the red font, and the promoted pathway or reaction is shown in the green font.

Possible Homo sapiens genes, matched automatically to the figure's text: HK1, G6PD, PGK1, ENO1
